flavin-dependent trigonelline monooxygenase, reductase component
KEGG ortholog K23462
Symbol: tgnA
EC: 1.5.1.36

## Reactions catalysed
Reduced FMN + NAD+ <=> FMN + NADH + H+ (R05705)
FADH2 + NAD+ <=> FAD + NADH + H+ (R09748)

## Pathways
Riboflavin metabolism (map00740)
Metabolic pathways (map01100)

## Functional classification
Enzymes > 1. Oxidoreductases > 1.5  Acting on the CH-NH group of donors > 1.5.1  With NAD+ or NADP+ as acceptor > 1.5.1.36  flavin reductase (NADH)

## Cross-references
COG: COG1853
GO: 0036382

## References
Perchat N et al. Elucidation of the trigonelline degradation pathway reveals previously undescribed enzymes and metabolites. Proc Natl Acad Sci U S A 115:E4358-E4367 (2018) PMID:29686076
